Reaction: CMP (MNXM1103302) + 2 H(+) (MNXM1) + sn-glycerol 3-phosphate (MNXM66) = CDP-glycerol (MNXM740148) + H2O (WATER)
Mass and charge balanced.
Compounds:
- CMP (MNXM1103302; chebi:60377), C9H12N3O8P, charge -2, SMILES NC1=NC(=O)N([C@@H]2O[C@H](COP(=O)([O-])[O-])[C@@H](O)[C@H]2O)C=C1
- H(+) (MNXM1; mnx:PROTON), H, charge 1, SMILES [H+]
- sn-glycerol 3-phosphate (MNXM66; chebi:57597), C3H7O6P, charge -2, SMILES O=P([O-])([O-])OC[C@H](O)CO
- CDP-glycerol (MNXM740148; chebi:58311), C12H19N3O13P2, charge -2, SMILES NC1=NC(=O)N([C@@H]2O[C@H](COP(=O)([O-])OP(=O)([O-])OC[C@H](O)CO)[C@@H](O)[C@H]2O)C=C1
- H2O (WATER; mnx:WATER), H2O, charge 0, SMILES [H]O[H]

The same reaction in each source database:
- KEGG: CDP-glycerol + H2O <=> CMP + sn-Glycerol 3-phosphate
- MetaCyc: (2R)-CDP-glycerol + H2O => 2 H+ + sn-glycerol 3-phosphate + CMP
- Rhea: CDP-glycerol + H2O = sn-glycerol 3-phosphate + CMP + 2 H(+)
- SABIO-RK: H2O + CDPglycerol = CMP + sn-Glycerol 3-phosphate
- ModelSEED: H2O + CDPglycerol = CMP + 2 H+ + Glycerol-3-phosphate
- VMH: Water + CDP-glycerol => 2 h + CMP + Glycerol 3-phosphate

Names: CDPglycerol phosphoglycerohydrolase; CDP-glycerol diphosphatase; CDP-glycerol phosphoglycerohydrolase; CDP-glycerol pyrophosphatase; R00855; cytidine diphosphoglycerol pyrophosphatase
EC numbers: 3.6.1.16 (CDP-glycerol diphosphatase)
Source identifiers: KEGG R00855, MetaCyc CDP-GLYCEROL-PYROPHOSPHATASE-RXN, Rhea 21692, SABIO-RK 1192, ModelSEED rxn00620, VMH HMR_0484
MetaNetX MNXR147079
